EC 2.7.4.22, UMP kinase (SABIO-RK enzyme)
Other names: ATP:UMP phosphotransferase; uridylate kinase; UMPK; uridine monophosphate kinase; PyrH; UMP-kinase; SmbA
Class: Transferases > Transferring phosphorous-containing groups > Phosphotransferases with a phosphate group as acceptor

Reactions measured:
- ATP + UMP <-> ADP + UDP
- ATP + 5-Fluoro-UMP <-> ADP + 5-Fluoro-UDP
- ATP + 6-Azauridine 5'-phosphate <-> ADP + 6-Azauridine 5'-diphosphate
- GTP + UMP <-> UDP + GDP
- UTP + UMP <-> 2 UDP